Anti-fibrotic roles of the GSK-3B signaling network in fibrosis
Glycogen synthase kinase-3β: a promising candidate in the fight against fibrosis. Hanxue Zheng, et al. Theranostics. 2020;10(25):11737-11753. PMC7545984, F1

Anti-fibrotic roles of the GSK-3β signaling network in fibrosis. SIRT3 deacetylates GSK-3β in mitochondria, which results in the instability of substrates, such as SMAD3 and c-Jun, and reduces their import into the nucleus. The phosphorylation of GSK-3β at Ser9 by PI3K/AKT signaling pathway leads to its inactivation. SGK1 can inactivate GSK-3β by phosphorylation, thus contributing to the development of fibrosis. TGF-β1 induces α-SMA expression and triggers collagen production through increasing the expression of the Ser-9-phosphorylated inactive form of GSK-3β. The GSK-3β expression can be induced by PP2A, thereby limiting the proliferation of collagen. Activated ILK subsequently increases Ser9 GSK-3β phosphorylation, which is associated with many forms of adult fibrosis. Moreover, GSK-3β can mediate phosphorylation of substrates, including SNAIL, BCL2, β-Catenin, SMAD3, c-Jun, and NF-κB, which almost leads to the inhibition of these downstream effectors. ROS, reactive oxygen species; SIRT3, sirtuin 3; PI3K, phosphatidylinositol 3-kinase; Akt, protein kinase B; SGK1, serum and glucocorticoid-induced protein kinase 1; TGF-β1, transforming growth factor-β1; PP2A, protein phosphatase 2A; ILK, integrin-linked kinase; NF-κB, nuclear factor-kappaB; GSK-3β, glycogen synthase kinase-3β; BCL2, B-cell lymphoma 2; BECN1, Beclin1; Ac, acetylation; P, phosphorylation; α-SMA, α-smooth muscle actin; COLI, collagen I; COLIII, collagen III; FN, fibronectin.

Candidate Homo sapiens genes, from OCR of the figure and alias matching: SGK1, SIRT3, ILK, GSK3B, SMAD3, CTNNB1, BCL2, BECN1, CDH1, FN1
